Hydroxocobalamin acetate, pyridoxal phosphate hydrate, fursultiamine hydrochloride and riboflavin
KEGG drug D08829
Also called: Vitaneurin (TN)

Properties:
- Component: Hydroxocobalamin acetate, Pyridoxal phosphate hydrate, Fursultiamine hydrochloride, Riboflavin

Efficacy:
- Supplement (B vitamin complex)

Classification:
- Therapeutic category of drugs in Japan > 3  Agents affecting metabolism > 31  Vitamins > 317  Multivitamin preparations > 3179  Others

Comment:
- Therapeutic category: 3179
- Product: D08829<JP>

Cross-references:
- PubChem: 96025512
